Pathway: adenosylcobalamin biosynthesis
Organism: Sodalis glossinidius (strain morsitans)

Class: Cofactor biosynthesis

Sub-pathway: precorrin-2 from uroporphyrinogen III
Step 1 of 1: Siroheme synthase, gene cysG (SG0520), UniProt Q2NVN0, EC 2.1.1.107, 1.3.1.76, 4.99.1.4
  uroporphyrinogen III + 2 S-adenosyl-L-methionine = precorrin-2 + 2 S-adenosyl-L-homocysteine + H(+) [RHEA:32459]
  precorrin-2 + NAD(+) = sirohydrochlorin + NADH + 2 H(+) [RHEA:15613]
  siroheme + 2 H(+) = sirohydrochlorin + Fe(2+) [RHEA:24360]
  Evidence for the pathway: by sequence model

Sub-pathway: sirohydrochlorin from precorrin-2
Step 1 of 1: Siroheme synthase, gene cysG (SG0520), UniProt Q2NVN0, EC 2.1.1.107, 1.3.1.76, 4.99.1.4
  uroporphyrinogen III + 2 S-adenosyl-L-methionine = precorrin-2 + 2 S-adenosyl-L-homocysteine + H(+) [RHEA:32459]
  precorrin-2 + NAD(+) = sirohydrochlorin + NADH + 2 H(+) [RHEA:15613]
  siroheme + 2 H(+) = sirohydrochlorin + Fe(2+) [RHEA:24360]
  Function: Multifunctional enzyme that catalyzes the SAM-dependent methylations of uroporphyrinogen III at position C-2 and C-7 to form precorrin-2 via precorrin-1. Then it catalyzes the NAD-dependent ring dehydrogenation of precorrin-2 to yield sirohydrochlorin. Finally, it catalyzes the ferrochelation of sirohydrochlorin to yield siroheme.
  Evidence for the pathway: by sequence model
